methionine adenosyltransferase (S-adenosylmethionine synthase, metK, UniProt P0A817)

Organism: Escherichia coli K-12
EC: 2.5.1.6
Copies in the complex: 4

Function
Involved in methionine adenosyltransferase activity. Catalyzes the formation of S-adenosylmethionine from methionine and ATP. The overall synthetic reaction is composed of two sequential steps, AdoMet formation and the subsequent tripolyphosphate hydrolysis which occurs prior to release of AdoMet from the enzyme. Is essential for growth.

Reactions catalysed
L-Methionine + Water + Adenosine triphosphate => Phosphate + Pyrophosphate
L-Methionine + Water + Adenosine triphosphate => Phosphate + Pyrophosphate + S-Adenosylmethionine